chondroitin sulfate degradation (metazoa)
Source: HumanCyc, through Pathway Commons. Organism: Homo sapiens.
These relations were computed from reaction records, so a cited paper may support only one of the underlying steps.

Binary relations derived from the pathway's reactions:
chondroitin sulfate is consumed under control of HYAL1 [PMID 9223416, 13271353]; HYAL4 [PMID 13271353, 19889881]; SPAM1 [PMID 6421315, 13271353].

Genes (3): HYAL1, HYAL4, SPAM1
Small molecules (1): chondroitin sulfate